Sytl3 (MGI:MGI:1933367)
Organism: Mus musculus
Type: Gene Ontology causal activity model

Annotated activities:
- Sytl3 acts causally upstream of or within exocytosis [PMID 12590134]
- Sytl3 has phospholipid binding [PMID 11243866]
- Sytl3 has protein binding; input Rab27a [PMID 12590134]
Other statements:
- Sytl3 (located in membrane) [PMID 11243866]